OptFlux repository model iTZ479: Citric Acid Cycle
Organism: Thermotoga maritima MSB8
8 reactions and 13 genes.

1. succinate dehydrogenase (SUCD1), EC 1.3.5.1
   Flavin adenine dinucleotide oxidized + Succinate <-> Flavin adenine dinucleotide reduced + Fumarate  (cytoplasm)
   Genes: TM_0428 and TM_0427

2. fumarase (FUM), EC 4.2.1.2
   Fumarate + H2O <-> L-Malate  (cytoplasm)
   Genes: TM_0540 and TM_0541

3. malate dehydrogenase (MDH), EC 1.1.1.299, 1.1.1.37
   L-Malate + Nicotinamide adenine dinucleotide <-> H+ + Nicotinamide adenine dinucleotide - reduced + Oxaloacetate  (cytoplasm)
   Genes: TM_1867

4. citrate synthase (CS), EC 2.3.3.1, 2.3.3.16, 2.3.3.3
   Acetyl-CoA + H2O + Oxaloacetate -> Citrate + Coenzyme A + H+  (cytoplasm)
   Genes: TM_0290

5. aconitase (ACONT), EC 4.2.1.3
   Citrate <-> Isocitrate  (cytoplasm)
   Genes: TM_0291 and TM_0292

6. isocitrate dehydrogenase (NADP) (ICDHyr), EC 1.1.1.42
   Isocitrate + Nicotinamide adenine dinucleotide phosphate <-> 2-Oxoglutarate + CO2 + Nicotinamide adenine dinucleotide phosphate - reduced  (cytoplasm)
   Genes: TM_1148

7. ferredoxin oxidoreductase (OOR2)
   2-Oxoglutarate + Coenzyme A + ferredoxin (oxidized form 4:2) -> CO2 + ferredoxin (reduced form 4:2) + H+ + Succinyl-CoA  (cytoplasm)
   Genes: (TM_1164 and TM_1165) or (TM_0405 and TM_0406)

8. succinyl-CoA synthetase (ADP-forming) (SUCOAS), EC 6.2.1.5
   ATP + Coenzyme A + Succinate <-> ADP + Phosphate + Succinyl-CoA  (cytoplasm)